Kinetic measurements of one enzymatic reaction
Eubacterium barkeri: 2-hydroxymethylglutarate dehydrogenase (EC 1.1.1.291).
  forward direction; recombinant; pH 9.5; concentration(NAD+) 0.005 M, Km((S)-3-Hydroxyisobutyrate) 0.004 M, kcat/Km((S)-3-Hydroxyisobutyrate) 8 M^-1 s^-1, Vmax 0.031 s^-1, concentration(unknown compound) 0.035 mg/ml
Rattus norvegicus: 3-hydroxyisobutyrate dehydrogenase (EC 1.1.1.31), Hibadh (P29266). Source: Chemical modification and site-directed mutagenesis studies of rat 3-hydroxyisobutyrate dehydrogenase (PMID 7703236).
  forward direction; tissue liver; rate law Sequential ordered Bi Bi; recombinant; pH 10, 30 °C; concentration((S)-3-Hydroxyisobutyrate) 3.5e-05 to 0.00035 M, concentration(NAD+) 1e-05 to 0.00025 M, Km(NAD+) 2.4e-05 ± 5e-06 M, Kd((S)-3-Hydroxyisobutyrate) 9e-05 M, Km((S)-3-Hydroxyisobutyrate) 5.9e-05 ± 6e-06 M, Kd(NAD+) 2.5e-05 M, Vmax 0.0001717 ± 1.333e-05 mol s^-1 g^-1
  forward direction; tissue liver; concentration((S)-3-Hydroxyisobutyrate) 3.5e-05 to 0.00035 M, Km((S)-3-Hydroxyisobutyrate) 5.2e-05 ± 5e-06 M, concentration(NAD+) 1e-05 to 0.00025 M, Km(NAD+) 2.3e-05 ± 9e-06 M, Vmax 0.0001667 ± 1.833e-05 mol s^-1 g^-1
  forward direction; tissue liver; concentration((S)-3-Hydroxyisobutyrate) 3.5e-05 to 0.00035 M, Km((S)-3-Hydroxyisobutyrate) 5.5e-05 ± 4e-06 M, concentration(NAD+) 1e-05 to 0.00025 M, Km(NAD+) 2.7e-05 ± 3e-06 M, Vmax 0.000175 ± 2.167e-05 mol s^-1 g^-1
  forward direction; tissue liver; Km(NAD+) 2.5e-05 ± 6e-06 M, concentration(NAD+) 1e-05 to 0.00025 M, concentration((S)-3-Hydroxyisobutyrate) 3.5e-05 to 0.00035 M, Km((S)-3-Hydroxyisobutyrate) 5.3e-05 ± 4e-06 M, Vmax 0.00013 ± 1.667e-05 mol s^-1 g^-1
  forward direction; tissue liver; concentration(NAD+) 1e-05 to 0.00025 M, concentration((S)-3-Hydroxyisobutyrate) 3.5e-05 to 0.00035 M, Km((S)-3-Hydroxyisobutyrate) 5.6e-05 ± 7e-06 M, Km(NAD+) 2.3e-05 ± 5e-06 M, Vmax 0.0001617 ± 1.5e-05 mol s^-1 g^-1
  forward direction; tissue liver; concentration((S)-3-Hydroxyisobutyrate) 3.5e-05 to 0.00035 M, Vmax 0.0001567 ± 1.5e-05 mol s^-1 g^-1, Km((S)-3-Hydroxyisobutyrate) 5.7e-05 ± 6e-06 M, Km(NAD+) 2.6e-05 ± 4e-06 M, concentration(NAD+) 1e-05 to 0.00025 M
  forward direction; tissue liver; Km(NAD+) 2.8e-05 ± 5e-06 M, Kd((S)-3-Hydroxyisobutyrate) 8.7e-05 M, Km((S)-3-Hydroxyisobutyrate) 5.5e-05 ± 8e-06 M, concentration((S)-3-Hydroxyisobutyrate) 3.5e-05 to 0.00035 M, Kd(NAD+) 2.9e-05 M, concentration(NAD+) 1e-05 to 0.00025 M, Vmax 3e-05 ± 3.333e-06 mol s^-1 g^-1
  forward direction; tissue liver; concentration((S)-3-Hydroxyisobutyrate) 3.5e-05 to 0.00035 M, concentration(NAD+) 1e-05 to 0.00025 M, Km(NAD+) 2.5e-05 ± 4e-06 M, Vmax 0.000175 ± 2e-05 mol s^-1 g^-1, Km((S)-3-Hydroxyisobutyrate) 5.8e-05 ± 7e-06 M
  forward direction; tissue liver; concentration((S)-3-Hydroxyisobutyrate) 0.00016 to 0.0032 M, concentration(NAD+) 1e-05 to 0.00025 M, Km(NAD+) 2.9e-05 ± 7e-06 M, Vmax 0.000175 ± 1.167e-05 mol s^-1 g^-1, Km((S)-3-Hydroxyisobutyrate) 0.000409 ± 2.3e-05 M, Kd((S)-3-Hydroxyisobutyrate) 0.000496 M, Kd(NAD+) 2.8e-05 M

Reaction: NAD+ + (S)-3-Hydroxyisobutyrate <-> NADH + H+ + (S)-Methylmalonate semialdehyde (SABIO-RK)